Increase, surfactant leads to Activate, mucosal defense
Key event relationship 1489, AOP-Wiki
Upstream event: Increase, surfactant
Downstream event: Activate, mucosal defense

Part of:
- Gastric ulcer formation (AOP 217)